Ligand: ensartinib
Type: synthetic organic, approved drug

Targets:
- ALK receptor tyrosine kinase [ALK] (inhibitor, inhibition; pIC50 9.4; human; PMID 21613408)
- MET proto-oncogene, receptor tyrosine kinase [MET] (inhibitor, inhibition; pIC50 9.1; human; PMID 21613408)